Relations of Homo sapiens TPSB2 in Comparative Toxicogenomics Database, through Pathway Commons
This database curates links between chemicals and genes. Its gene-to-gene pairs are inferred by rule, often only because both genes are linked to the same chemical, so the cited papers may not show a direct effect.

TPSB2 has its state changed by MRGPRX2 [PMID 34826398].
TPSB2 is affected by 1,4-phenylenediamine [PMID 34826398]; Arsenic [PMID 18414638]; CGP 52608 [PMID 28238834]; benzo[a]pyrene [PMID 27901495]; isotretinoin [PMID 20436886]; methotrexate [PMID 24449571]; p-Methoxy-N-methylphenethylamine [PMID 34826398]; valproic acid [PMID 29154799].
TPSB2 is in a complex with RORA.